Reaction catalysed:
- RNA(n+1) + phosphate = RNA(n) + a ribonucleoside 5'-diphosphate
Rhea reactions: RNA(n+1) + phosphate = RNA(n) + a ribonucleoside 5'-diphosphate (RHEA:22096)
Cofactors recorded on its proteins: Mg(2+) (776), Mn(2+) (1)

- Leptospira borgpetersenii serovar Hardjo-bovis (strain JB197): pnp (Q04U27)
- Leptospira borgpetersenii serovar Hardjo-bovis (strain L550): pnp (Q04ZJ9)
- Leptospira interrogans serogroup Icterohaemorrhagiae serovar Lai (strain 56601): pnp (Q8F7J8)
- Leptospira interrogans serogroup Icterohaemorrhagiae serovar copenhageni (strain Fiocruz L1-130): pnp (Q72NX7)
- Leptothrix cholodnii (strain ATCC 51168 / LMG 8142 / SP-6) (Leptothrix discophora (strain SP-6)): pnp (B1Y823)
- Listeria innocua serovar 6a (strain ATCC BAA-680 / CLIP 11262): pnp (Q92C23)
- Listeria monocytogenes serotype 4a (strain HCC23): pnp (B8DFZ6)
- Listeria monocytogenes serotype 4b (strain CLIP80459): pnp (C1L2N7)
- Listeria monocytogenes serotype 4b (strain F2365): pnp (Q71ZZ1)
- Listeria monocytogenes serovar 1/2a (strain ATCC BAA-679 / EGD-e): pnp (Q8Y7F1)
- Listeria welshimeri serovar 6b (strain ATCC 35897 / DSM 20650 / CCUG 15529 / CIP 8149 / NCTC 11857 / SLCC 5334 / V8): pnp (A0AID2)
- Lysinibacillus sphaericus (strain C3-41): pnp (B1HR13)
- Macrococcoides caseolyticum (strain JCSC5402) (Macrococcus caseolyticus): pnp (B9EBG0)
- Magnetococcus marinus (strain ATCC BAA-1437 / JCM 17883 / MC-1): pnp (A0LE14)
- Mannheimia succiniciproducens (strain KCTC 0769BP / MBEL55E): pnp (Q65VB0)
- Maricaulis maris (strain MCS10) (Caulobacter maris): pnp (Q0AK62)
- Marinobacter nauticus (strain ATCC 700491 / DSM 11845 / VT8) (Marinobacter aquaeolei): pnp (A1U5Z6)
- Marinomonas sp. (strain MWYL1): pnp (A6VU33)
- Mesorhizobium japonicum (strain LMG 29417 / CECT 9101 / MAFF 303099) (Mesorhizobium loti (strain MAFF 303099)): pnp (Q98BI3)
- Methylacidiphilum infernorum (isolate V4) (Methylokorus infernorum (strain V4)): pnp (B3DZ86)
- Methylibium petroleiphilum (strain ATCC BAA-1232 / LMG 22953 / PM1): pnp (A2SFM2)
- Methylobacillus flagellatus (strain ATCC 51484 / DSM 6875 / VKM B-1610 / KT): pnp (Q1GXD2)
- Methylobacterium nodulans (strain LMG 21967 / CNCM I-2342 / ORS 2060): pnp (B8IGX3)
- Methylobacterium radiotolerans (strain ATCC 27329 / DSM 1819 / JCM 2831 / NBRC 15690 / NCIMB 10815 / 0-1): pnp (B1LZQ1)
- Methylobacterium sp. (strain 4-46): pnp (B0UEX5)
- Methylocella silvestris (strain DSM 15510 / CIP 108128 / LMG 27833 / NCIMB 13906 / BL2): pnp (B8EP09)
- Methylococcus capsulatus (strain ATCC 33009 / NCIMB 11132 / Bath): pnp (Q609C6)
- Methylorubrum extorquens (strain CM4 / NCIMB 13688) (Methylobacterium extorquens): pnp (B7KN55)
- Methylorubrum extorquens (strain PA1) (Methylobacterium extorquens): pnp (A9W8P8)
- Methylorubrum populi (strain ATCC BAA-705 / NCIMB 13946 / BJ001) (Methylobacterium populi): pnp (B1ZGS7)
- Micrococcus luteus (strain ATCC 4698 / DSM 20030 / JCM 1464 / CCM 169 / CCUG 5858 / IAM 1056 / NBRC 3333 / NCIMB 9278 / NCTC 2665 / VKM Ac-2230) (Micrococcus lysodeikticus): pnp (C5C9U0)
- Microcystis aeruginosa (strain NIES-843 / IAM M-2473): pnp (B0JYC3)
- Moorella thermoacetica (strain ATCC 39073 / JCM 9320): pnp (Q2RJL9)
- Mus musculus (Mouse): Pnpt1 (Q8K1R3)
- Mycobacterium avium (strain 104): pnp (A0QIW5)
- Mycobacterium bovis (strain ATCC BAA-935 / AF2122/97): pnp (Q7TXW0)
- Mycobacterium bovis (strain BCG / Pasteur 1173P2): pnp (A1KMC6)
- Mycobacterium bovis (strain BCG / Tokyo 172 / ATCC 35737 / TMC 1019): pnp (C1AFP7)
- Mycobacterium leprae (strain Br4923): pnp (B8ZQJ6)
- Mycobacterium leprae (strain TN): pnp (Q9CCF8)
- Mycobacterium marinum (strain ATCC BAA-535 / M): pnp (B2HKV3)
- Mycobacterium sp. (strain JLS): pnp (A3PY93)
- Mycobacterium sp. (strain KMS): pnp (A1UET6)
- Mycobacterium sp. (strain MCS): pnp (Q1BA76)
- Mycobacterium tuberculosis (strain ATCC 25177 / H37Ra): pnp (A5U6D6)
- Mycobacterium tuberculosis (strain ATCC 25618 / H37Rv): pnp (P9WI57)
- Mycobacterium tuberculosis (strain CDC 1551 / Oshkosh): pnp (P9WI56)
- Mycobacterium ulcerans (strain Agy99): pnp (A0PQE7)
- Mycobacteroides abscessus (strain ATCC 19977 / DSM 44196 / CCUG 20993 / CIP 104536 / JCM 13569 / NCTC 13031 / TMC 1543 / L948) (Mycobacterium abscessus): pnp (B1MD62)
- Mycolicibacterium gilvum (strain PYR-GCK) (Mycobacterium gilvum (strain PYR-GCK)): pnp (A4TCH6)
- Mycolicibacterium paratuberculosis (strain ATCC BAA-968 / K-10) (Mycobacterium paratuberculosis): pnp (Q73VX0)
- Mycolicibacterium smegmatis (strain ATCC 700084 / mc(2)155) (Mycobacterium smegmatis): pnp (A0QVQ5)
- Mycolicibacterium vanbaalenii (strain DSM 7251 / JCM 13017 / BCRC 16820 / KCTC 9966 / NRRL B-24157 / PYR-1) (Mycobacterium vanbaalenii): pnp (A1T7L4)
- Myxococcus xanthus (strain DK1622): pnp (Q1DAM1)
- Natranaerobius thermophilus (strain ATCC BAA-1301 / DSM 18059 / JW/NM-WN-LF): pnp (B2A3A3)
- Neisseria gonorrhoeae (strain ATCC 700825 / FA 1090): pnp (Q5F9Q7)
- Neisseria gonorrhoeae (strain NCCP11945): pnp (B4RK29)
- Neisseria meningitidis serogroup A / serotype 4A (strain DSM 15465 / Z2491): pnp (A1IR09)
- Neisseria meningitidis serogroup B (strain ATCC BAA-335 / MC58): pnp (Q9K062)
- Neisseria meningitidis serogroup C (strain 053442): pnp (A9M3J0)
- Neisseria meningitidis serogroup C / serotype 2a (strain ATCC 700532 / DSM 15464 / FAM18): pnp (A1KT19)
- Nitratidesulfovibrio vulgaris (strain ATCC 29579 / DSM 644 / CCUG 34227 / NCIMB 8303 / VKM B-1760 / Hildenborough) (Desulfovibrio vulgaris): pnp (Q72ER6)
- Nitratidesulfovibrio vulgaris (strain DP4) (Desulfovibrio vulgaris): pnp (A1VG88)
- Nitratidesulfovibrio vulgaris (strain DSM 19637 / Miyazaki F) (Desulfovibrio vulgaris): pnp (B8DN07)
- Nitratiruptor sp. (strain SB155-2): pnp (A6Q4N2)
- Nitrobacter hamburgensis (strain DSM 10229 / NCIMB 13809 / X14): pnp (Q1QS60)
- Nitrobacter winogradskyi (strain ATCC 25391 / DSM 10237 / CIP 104748 / NCIMB 11846 / Nb-255): pnp (Q3SWP5)
- Nitrosococcus oceani (strain ATCC 19707 / BCRC 17464 / JCM 30415 / NCIMB 11848 / C-107): pnp (Q3J9C0)
- Nitrosomonas europaea (strain ATCC 19718 / CIP 103999 / KCTC 2705 / NBRC 14298): pnp (Q82XT0)
- Nitrosomonas eutropha (strain DSM 101675 / C91 / Nm57): pnp (Q0AE53)
- Nitrosospira multiformis (strain ATCC 25196 / NCIMB 11849 / C 71): pnp (Q2Y5X9)
- Nocardia farcinica (strain IFM 10152): pnp (Q5YSV6)
- Nocardioides sp. (strain ATCC BAA-499 / JS614): pnp (A1SLJ4)
- Nostoc punctiforme (strain ATCC 29133 / PCC 73102): pnp (B2J2V3)
- Nostoc sp. (strain PCC 7120 / SAG 25.82 / UTEX 2576): pnp (Q8YP11)
- Novosphingobium aromaticivorans (strain ATCC 700278 / DSM 12444 / CCUG 56034 / CIP 105152 / NBRC 16084 / F199): pnp (Q2G5F5)
- Oceanobacillus iheyensis (strain DSM 14371 / CIP 107618 / JCM 11309 / KCTC 3954 / HTE831): pnp (Q8EQT7)
- Oleidesulfovibrio alaskensis (strain ATCC BAA-1058 / DSM 17464 / G20) (Desulfovibrio alaskensis): pnp (Q30WI5)
- Onion yellows phytoplasma (strain OY-M): pnp (Q6YQX2)
- Opitutus terrae (strain DSM 11246 / JCM 15787 / PB90-1): pnp (B1ZS98)
- Orientia tsutsugamushi (strain Boryong) (Rickettsia tsutsugamushi): pnp (A5CC62)
- Orientia tsutsugamushi (strain Ikeda) (Rickettsia tsutsugamushi): pnp (B3CTX1)
- Oryza sativa subsp. japonica (Rice): PNP1 (Q69LE7), PNP2 (Q6KAI0)
- Paenarthrobacter aurescens (strain TC1): pnp (A1R525)
- Parabacteroides distasonis (strain ATCC 8503 / DSM 20701 / CIP 104284 / JCM 5825 / NCTC 11152): pnp (A6LFK9)
- Paraburkholderia phymatum (strain DSM 17167 / CIP 108236 / LMG 21445 / STM815) (Burkholderia phymatum): pnp (B2JDN2)
- Paraburkholderia phytofirmans (strain DSM 17436 / LMG 22146 / PsJN) (Burkholderia phytofirmans): pnp (B2T2E3)
- Paraburkholderia xenovorans (strain LB400): pnp (Q142H7)
- Paracidovorax citrulli (strain AAC00-1) (Acidovorax citrulli): pnp (A1TLL2)
- Paracoccus denitrificans (strain Pd 1222): pnp (A1B5P9)
- Parafrankia sp. (strain EAN1pec): pnp (A8L6G1)
- Paramagnetospirillum magneticum (strain ATCC 700264 / AMB-1) (Magnetospirillum magneticum): pnp (Q2VZQ4)
- Parasynechococcus marenigrum (strain WH8102): pnp (Q7U515)
- Parvibaculum lavamentivorans (strain DS-1 / DSM 13023 / NCIMB 13966): pnp (A7HZ97)
- Pasteurella multocida (strain Pm70): pnp (Q9CLU1)
- Pectobacterium atrosepticum (strain SCRI 1043 / ATCC BAA-672) (Erwinia carotovora subsp. atroseptica): pnp (Q6D9A1)
- Pectobacterium carotovorum subsp. carotovorum (strain PC1): pnp (C6DKK7)
- Pelagibacter ubique (strain HTCC1062): pnp (Q4FNM6)
- Pelobacter propionicus (strain DSM 2379 / NBRC 103807 / OttBd1): pnp (A1AMM6)
- Pelodictyon phaeoclathratiforme (strain DSM 5477 / BU-1): pnp (B4SDX4)
- Pelotomaculum thermopropionicum (strain DSM 13744 / JCM 10971 / SI): pnp (A5D2S6)
- Persephonella marina (strain DSM 14350 / EX-H1): pnp (C0QTM3)
- Petrotoga mobilis (strain DSM 10674 / SJ95): pnp (A9BH73)
- Phenylobacterium zucineum (strain HLK1): pnp (B4RC48)
- Phocaeicola vulgatus (strain ATCC 8482 / DSM 1447 / JCM 5826 / CCUG 4940 / NBRC 14291 / NCTC 11154) (Bacteroides vulgatus): pnp (A6L0A5)
- Photobacterium profundum (strain SS9): pnp (Q6LUI8)
- Photorhabdus laumondii subsp. laumondii (strain DSM 15139 / CIP 105565 / TT01) (Photorhabdus luminescens subsp. laumondii): pnp (Q7MYZ0)
- Photorhabdus luminescens (Xenorhabdus luminescens): pnp (P41121)
- Phytoplasma australiense: pnp (B1VAN5)
- Phytoplasma mali (strain AT): pnp (B3QZG1)
- Picosynechococcus sp. (strain ATCC 27264 / PCC 7002 / PR-6) (Agmenellum quadruplicatum): pnp (B1XJU0)
- Polaromonas naphthalenivorans (strain CJ2): pnp (A1VM56)
- Polaromonas sp. (strain JS666 / ATCC BAA-500): pnp (Q127W8)
- Polynucleobacter asymbioticus (strain DSM 18221 / CIP 109841 / QLW-P1DMWA-1) (Polynucleobacter necessarius subsp. asymbioticus): pnp (A4SXQ7)
- Polynucleobacter necessarius subsp. necessarius (strain STIR1): pnp (B1XUJ5)
- Pongo abelii (Sumatran orangutan) (Pongo pygmaeus abelii): PNPT1 (Q5RCW2)
- Porphyromonas gingivalis (strain ATCC 33277 / DSM 20709 / CIP 103683 / JCM 12257 / NCTC 11834 / 2561): pnp (B2RIW6)
- Porphyromonas gingivalis (strain ATCC BAA-308 / W83): pnp (Q7MW79)
- Prochlorococcus marinus (strain AS9601): pnp (A2BSA7)
- Prochlorococcus marinus (strain MIT 9211): pnp (A9BBJ7)
- Prochlorococcus marinus (strain MIT 9215): pnp (A8G5Y9)
- Prochlorococcus marinus (strain MIT 9301): pnp (A3PE40)
- Prochlorococcus marinus (strain MIT 9303): pnp (A2C794)
- Prochlorococcus marinus (strain MIT 9312): pnp (Q319U4)
- Prochlorococcus marinus (strain MIT 9313): pnp (Q7V606)
- Prochlorococcus marinus (strain MIT 9515): pnp (A2BXQ9)
- Prochlorococcus marinus (strain NATL1A): pnp (A2C412)
- Prochlorococcus marinus (strain NATL2A): pnp (Q46JM7)
- Prochlorococcus marinus (strain SARG / CCMP1375 / SS120): pnp (Q7VAZ5)
- Prochlorococcus marinus subsp. pastoris (strain CCMP1986 / NIES-2087 / MED4): pnp (Q7V0R5)
- Prosthecochloris aestuarii (strain DSM 271 / SK 413): pnp (B4S5G5)
- Proteus mirabilis (strain HI4320): pnp (B4F2C3)
- Protochlamydia amoebophila (strain UWE25): pnp (Q6MDI2)
- Pseudarthrobacter chlorophenolicus (strain ATCC 700700 / DSM 12829 / CIP 107037 / JCM 12360 / KCTC 9906 / NCIMB 13794 / A6) (Arthrobacter chlorophenolicus): pnp (B8HG67)
- Pseudoalteromonas atlantica (strain T6c / ATCC BAA-1087): pnp (Q15VD4)
- Pseudoalteromonas translucida (strain TAC 125): pnp (Q3IJ73)
- Pseudomonas aeruginosa (strain ATCC 15692 / DSM 22644 / CIP 104116 / JCM 14847 / LMG 12228 / 1C / PRS 101 / PAO1): pnp (Q9HV59)
- Pseudomonas aeruginosa (strain LESB58): pnp (B7V1F2)
- Pseudomonas aeruginosa (strain UCBPP-PA14): pnp (Q02FT2)
- Pseudomonas entomophila (strain DSM 28517 / CCUG 61470 / CECT 7985 / L48): pnp (Q1IF39)
- Pseudomonas fluorescens (strain ATCC BAA-477 / NRRL B-23932 / Pf-5): pnp (Q4KIF2)
- Pseudomonas fluorescens (strain Pf0-1): pnp (Q3KI80)
- Pseudomonas fluorescens (strain SBW25): pnp (C3K255)
- Pseudomonas paraeruginosa (strain DSM 24068 / PA7) (Pseudomonas aeruginosa (strain PA7)): pnp (A6VCJ6)
- Pseudomonas putida (Arthrobacter siderocapsulatus): pnp (O87792)
- Pseudomonas putida (strain ATCC 47054 / DSM 6125 / CFBP 8728 / NCIMB 11950 / KT2440): pnp (Q88DW0)
- Pseudomonas putida (strain ATCC 700007 / DSM 6899 / JCM 31910 / BCRC 17059 / LMG 24140 / F1): pnp (A5W983)
- Pseudomonas putida (strain GB-1): pnp (B0KHX3)
- Pseudomonas putida (strain W619): pnp (B1J2B3)
- Pseudomonas savastanoi pv. phaseolicola (strain 1448A / Race 6) (Pseudomonas syringae pv. phaseolicola (strain 1448A / Race 6)): pnp (Q48E81)
- Pseudomonas syringae pv. syringae (strain B728a): pnp (Q4ZNR6)
- Pseudomonas syringae pv. tomato (strain ATCC BAA-871 / DC3000): pnp (Q87WQ8)
- Pseudothermotoga lettingae (strain ATCC BAA-301 / DSM 14385 / NBRC 107922 / TMO) (Thermotoga lettingae): pnp (A8F725)
- Psychrobacter arcticus (strain DSM 17307 / VKM B-2377 / 273-4): pnp (Q4FVL0)
- Psychrobacter cryohalolentis (strain ATCC BAA-1226 / DSM 17306 / VKM B-2378 / K5): pnp (Q1QEN9)
- Psychrobacter sp. (strain PRwf-1): pnp (A5WBT2)
- Psychromonas ingrahamii (strain DSM 17664 / CCUG 51855 / 37): pnp (A1ST53)
- Ralstonia nicotianae (strain ATCC BAA-1114 / GMI1000) (Ralstonia solanacearum): pnp (Q8XXP6)
- Ralstonia pickettii (strain 12J): pnp (B2U7R6)
- Renibacterium salmoninarum (strain ATCC 33209 / DSM 20767 / JCM 11484 / NBRC 15589 / NCIMB 2235): pnp (A9WPX4)
- Rhizobium etli (strain ATCC 51251 / DSM 11541 / JCM 21823 / NBRC 15573 / CFN 42): pnp (Q2KE00)
- Rhizobium etli (strain CIAT 652): pnp (B3PXD7)
- Rhizobium johnstonii (strain DSM 114642 / LMG 32736 / 3841) (Rhizobium leguminosarum bv. viciae): pnp (Q1MN44)
- Rhizobium leguminosarum bv. trifolii (strain WSM2304): pnp (B5ZW24)
- Rhizobium meliloti (strain 1021) (Ensifer meliloti) (Sinorhizobium meliloti): pnp (Q92SW0)
- Rhizobium rhizogenes (strain K84 / ATCC BAA-868) (Agrobacterium radiobacter): pnp (B9JGS9)
- Rhizorhabdus wittichii (strain DSM 6014 / CCUG 31198 / JCM 15750 / NBRC 105917 / EY 4224 / RW1) (Sphingomonas wittichii): pnp (A5VCY9)
- Rhodococcus erythropolis (strain PR4 / NBRC 100887): pnp (C0ZYB7)
- Rhodococcus jostii (strain RHA1): pnp (Q0S208)
- Rhodococcus opacus (strain B4): pnp (C1B324)
- Rhodopirellula baltica (strain DSM 10527 / NCIMB 13988 / SH1): pnp (Q7UR95)
- Rhodopseudomonas palustris (strain ATCC BAA-98 / CGA009): pnp (Q6NCN8)
- Rhodopseudomonas palustris (strain BisA53): pnp (Q07V82)
- Rhodopseudomonas palustris (strain BisB18): pnp (Q21C27)
- Rhodopseudomonas palustris (strain BisB5): pnp (Q13EM2)
- Rhodopseudomonas palustris (strain HaA2): pnp (Q2J2J4)
- Rhodopseudomonas palustris (strain TIE-1): pnp (B3QAB0)
- Rhodospirillum centenum (strain ATCC 51521 / SW): pnp (B6IVG3)
- Rhodospirillum rubrum (strain ATCC 11170 / ATH 1.1.1 / DSM 467 / LMG 4362 / NCIMB 8255 / S1): pnp (Q2RMR6)
- Rickettsia africae (strain ESF-5): pnp (C3PNK2)
- Rickettsia akari (strain Hartford): pnp (A8GNL8)
- Rickettsia bellii (strain OSU 85-389): pnp (A8GWV2)
- Rickettsia bellii (strain RML369-C): pnp (Q1RIG0)
- Rickettsia canadensis (strain McKiel): pnp (A8EYU2)
- Rickettsia conorii (strain ATCC VR-613 / Malish 7): pnp (Q92HV7)
- Rickettsia felis (strain ATCC VR-1525 / URRWXCal2) (Rickettsia azadi): pnp (Q4ULK1)
- Rickettsia massiliae (strain Mtu5): pnp (A8F1P3)
- Rickettsia peacockii (strain Rustic): pnp (C4K0F4)
- Rickettsia prowazekii (strain Madrid E): pnp (Q9ZD43)
- Rickettsia rickettsii (strain Iowa): pnp (B0BXR0)
- Rickettsia rickettsii (strain Sheila Smith): pnp (A8GS96)
- Rickettsia typhi (strain ATCC VR-144 / Wilmington): pnp (Q68WN1)
- Rippkaea orientalis (strain PCC 8801 / RF-1) (Cyanothece sp. (strain PCC 8801)): pnp (B7K339)
- Roseiflexus castenholzii (strain DSM 13941 / HLO8): pnp (A7NPZ1)
- Roseiflexus sp. (strain RS-1): pnp (A5URV5)
- Roseobacter denitrificans (strain ATCC 33942 / OCh 114) (Erythrobacter sp. (strain OCh 114)) (Roseobacter denitrificans): pnp (Q16CF6)
- Rubrobacter xylanophilus (strain DSM 9941 / JCM 11954 / NBRC 16129 / PRD-1): pnp (Q1AW48)
- Ruegeria pomeroyi (strain ATCC 700808 / DSM 15171 / DSS-3) (Silicibacter pomeroyi): pnp (Q5LN23)
- Ruegeria sp. (strain TM1040) (Silicibacter sp.): pnp (Q1GKK5)
- Ruminiclostridium cellulolyticum (strain ATCC 35319 / DSM 5812 / JCM 6584 / H10) (Clostridium cellulolyticum): pnp (B8I2R5)
- Ruthia magnifica subsp. Calyptogena magnifica: pnp (A1AWB1)
- Saccharophagus degradans (strain 2-40 / ATCC 43961 / DSM 17024): pnp (Q21H65)
- Saccharopolyspora erythraea (strain ATCC 11635 / DSM 40517 / JCM 4748 / NBRC 13426 / NCIMB 8594 / NRRL 2338): pnp (A4FM22)
- Salinibacter ruber (strain DSM 13855 / M31): pnp (Q2S1P1)
- Salinispora arenicola (strain CNS-205): pnp (A8M758)
- Salinispora tropica (strain ATCC BAA-916 / DSM 44818 / JCM 13857 / NBRC 105044 / CNB-440): pnp (A4X4P8)
- Salmonella arizonae (strain ATCC BAA-731 / CDC346-86 / RSK2980): pnp (A9MP39)
- Salmonella choleraesuis (strain SC-B67): pnp (Q57JI3)
- Salmonella enteritidis PT4 (strain P125109): pnp (B5QZV4)
- Salmonella gallinarum (strain 287/91 / NCTC 13346): pnp (B5REN2)
- Salmonella paratyphi A (strain AKU_12601): pnp (B5BGJ1)
- Salmonella paratyphi A (strain ATCC 9150 / SARB42): pnp (Q5PL97)
- Salmonella paratyphi B (strain ATCC BAA-1250 / SPB7): pnp (A9N728)
- Salmonella paratyphi C (strain RKS4594): pnp (C0PZ50)
- Salmonella typhi: pnp (Q8Z3I0)
- Salmonella typhimurium (strain LT2 / SGSC1412 / ATCC 700720): pnp (Q8ZLT3)
- Salmonella typhimurium (strain SL1344): pnp (A0A0H3NM73)
- Serratia proteamaculans (strain 568): pnp (A8G911)
- Shewanella amazonensis (strain ATCC BAA-1098 / SB2B): pnp (A1S467)
- Shewanella baltica (strain OS155 / ATCC BAA-1091): pnp (A3D7K1)
- Shewanella baltica (strain OS185): pnp (A6WRG3)
- Shewanella baltica (strain OS195): pnp (A9KZW6)
- Shewanella baltica (strain OS223): pnp (B8E6N7)
- Shewanella denitrificans (strain OS217 / ATCC BAA-1090 / DSM 15013): pnp (Q12QG9)
- Shewanella frigidimarina (strain NCIMB 400): pnp (Q086G7)
- Shewanella halifaxensis (strain HAW-EB4): pnp (B0TQ97)
- Shewanella loihica (strain ATCC BAA-1088 / PV-4): pnp (A3QGU0)
- Shewanella oneidensis (strain ATCC 700550 / JCM 31522 / CIP 106686 / LMG 19005 / NCIMB 14063 / MR-1): pnp (Q8EHL1)
- Shewanella pealeana (strain ATCC 700345 / ANG-SQ1): pnp (A8H735)
- Shewanella piezotolerans (strain WP3 / JCM 13877): pnp (B8CKH8)
- Shewanella putrefaciens (strain CN-32 / ATCC BAA-453): pnp (A4Y9B5)
- Shewanella sediminis (strain HAW-EB3): pnp (A8FYR5)
- Shewanella sp. (strain ANA-3): pnp (A0KU01)
- Shewanella sp. (strain MR-4): pnp (Q0HLF6)
- Shewanella sp. (strain MR-7): pnp (Q0HXR0)
- Shewanella sp. (strain W3-18-1): pnp (A1RGY0)
- Shewanella woodyi (strain ATCC 51908 / MS32): pnp (B1KRQ5)
- Shigella boydii serotype 18 (strain CDC 3083-94 / BS512): pnp (B2U211)
- Shigella boydii serotype 4 (strain Sb227): pnp (Q31W43)
- Shigella dysenteriae serotype 1 (strain Sd197): pnp (Q32BG9)
- Shigella flexneri: pnp (Q83JG0)
- Shigella flexneri serotype 5b (strain 8401): pnp (Q0T0B7)
- Shigella sonnei (strain Ss046): pnp (Q3YX77)
- Shouchella clausii (strain KSM-K16) (Alkalihalobacillus clausii): pnp (Q5WFU8)
- Sinorhizobium fredii (strain NBRC 101917 / NGR234): pnp (C3MC71)
- Sinorhizobium medicae (strain WSM419) (Ensifer medicae): pnp (A6UF34)
- Sodalis glossinidius (strain morsitans): pnp (Q2NW19)
- Solibacter usitatus (strain Ellin6076): pnp (Q01NW3)
- Sorangium cellulosum (strain So ce56) (Polyangium cellulosum (strain So ce56)): pnp (A9F8Z2)
- Sphingopyxis alaskensis (strain DSM 13593 / LMG 18877 / RB2256) (Sphingomonas alaskensis): pnp (Q1GVQ8)
- Spiroplasma citri: pnp (Q14LB9)
- Staphylococcus aureus (strain COL): pnp (Q5HGF7)
- Staphylococcus aureus (strain JH1): pnp (A6U193)
- Staphylococcus aureus (strain JH9): pnp (A5ISF8)
- Staphylococcus aureus (strain MRSA252): pnp (Q6GHG1)
- Staphylococcus aureus (strain MSSA476): pnp (Q6G9T9)
- Staphylococcus aureus (strain MW2): pnp (Q8NWY9)
- Staphylococcus aureus (strain Mu3 / ATCC 700698): pnp (A7X1Q8)
- Staphylococcus aureus (strain Mu50 / ATCC 700699): pnp (Q99UJ8)
- Staphylococcus aureus (strain N315): pnp (Q7A5X7)
- Staphylococcus aureus (strain NCTC 8325 / PS 47): pnp (Q2FZ20)
- Staphylococcus aureus (strain Newman): pnp (A6QGH3)
- Staphylococcus aureus (strain USA300 / TCH1516): pnp (A8Z3V4)
- Staphylococcus aureus (strain USA300): pnp (Q2FHG4)
- Staphylococcus aureus (strain bovine RF122 / ET3-1): pnp (Q2YXP2)
- Staphylococcus carnosus (strain TM300): pnp (B9DPE0)
- Staphylococcus epidermidis (strain ATCC 12228 / FDA PCI 1200): pnp (Q8CST1)
- Staphylococcus epidermidis (strain ATCC 35984 / DSM 28319 / BCRC 17069 / CCUG 31568 / BM 3577 / RP62A): pnp (Q5HPR7)
- Staphylococcus haemolyticus (strain JCSC1435): pnp (Q4L5X7)
- Staphylococcus saprophyticus subsp. saprophyticus (strain ATCC 15305 / DSM 20229 / NCIMB 8711 / NCTC 7292 / S-41): pnp (Q49X62)
- Stenotrophomonas maltophilia (strain K279a): pnp (B2FN86)
- Stenotrophomonas maltophilia (strain R551-3): pnp (B4SQR6)
- Streptococcus agalactiae serotype III (strain NEM316): pnp (Q8E7F6)
- Streptococcus agalactiae serotype Ia (strain ATCC 27591 / A909 / CDC SS700): pnp (Q3K3G9)
- Streptococcus agalactiae serotype V (strain ATCC BAA-611 / 2603 V/R): pnp (Q8E1Z8)
- Streptococcus equi subsp. equi (strain 4047): pnp (C0M913)
- Streptococcus equi subsp. zooepidemicus (strain H70): pnp (C0MFB1)
- Streptococcus equi subsp. zooepidemicus (strain MGCS10565): pnp (B4U573)
- Streptococcus gordonii (strain Challis / ATCC 35105 / BCRC 15272 / CH1 / DL1 / V288): pnp (A8AV53)
- Streptococcus mutans serotype c (strain ATCC 700610 / UA159): pnp (Q8DWB2)
- Streptococcus pneumoniae (strain 70585): pnp (C1C5V9)
- Streptococcus pneumoniae (strain ATCC 700669 / Spain 23F-1): pnp (B8ZMC0)
- Streptococcus pneumoniae (strain ATCC BAA-255 / R6): pnp (Q8DQT0)
- Streptococcus pneumoniae (strain CGSP14): pnp (B2IMQ9)
- Streptococcus pneumoniae (strain Hungary19A-6): pnp (B1IAA9)
- Streptococcus pneumoniae (strain JJA): pnp (C1CCW4)
- Streptococcus pneumoniae (strain Taiwan19F-14): pnp (C1CQ76)
- Streptococcus pneumoniae serotype 19F (strain G54): pnp (B5E2A0)
- Streptococcus pneumoniae serotype 2 (strain D39 / NCTC 7466): pnp (Q04LT4)
- Streptococcus pneumoniae serotype 4 (strain ATCC BAA-334 / TIGR4): pnp (Q97S28)
- Streptococcus pyogenes serotype M1: pnp (Q99XZ5)
- Streptococcus pyogenes serotype M12 (strain MGAS2096): pnp (Q1J9S6)
- Streptococcus pyogenes serotype M12 (strain MGAS9429): pnp (Q1JJX5)
- Streptococcus pyogenes serotype M18 (strain MGAS8232): pnp (Q8NZC6)
- Streptococcus pyogenes serotype M2 (strain MGAS10270): pnp (Q1JEW6)
- Streptococcus pyogenes serotype M28 (strain MGAS6180): pnp (Q48RA2)
- Streptococcus pyogenes serotype M3 (strain ATCC BAA-595 / MGAS315): pnp (P0DD12)
- Streptococcus pyogenes serotype M3 (strain SSI-1): pnp (P0DD13)
- Streptococcus pyogenes serotype M4 (strain MGAS10750): pnp (Q1J4N2)
- Streptococcus pyogenes serotype M49 (strain NZ131): pnp (B5XIK4)
- Streptococcus pyogenes serotype M5 (strain Manfredo): pnp (A2RGH2)
- Streptococcus pyogenes serotype M6 (strain ATCC BAA-946 / MGAS10394): pnp (Q5X9W0)
- Streptococcus sanguinis (strain SK36): pnp (A3CQG6)
- Streptococcus suis (strain 05ZYH33): pnp (A4VXQ4)
- Streptococcus suis (strain 98HAH33): pnp (A4W401)
- Streptococcus thermophilus (strain ATCC BAA-250 / LMG 18311): pnp (Q5M6F9)
- Streptococcus thermophilus (strain ATCC BAA-491 / LMD-9): pnp (Q03MV9)
- Streptococcus thermophilus (strain CNRZ 1066): pnp (Q5M1W9)
- Streptococcus uberis (strain ATCC BAA-854 / 0140J): pnp (B9DTE3)
- Streptomyces antibioticus: pnp (Q53597)
- Streptomyces avermitilis (strain ATCC 31267 / DSM 46492 / JCM 5070 / NBRC 14893 / NCIMB 12804 / NRRL 8165 / MA-4680): pnp (Q82K80)
- Streptomyces coelicolor (strain ATCC BAA-471 / A3(2) / M145): pnp (Q8CJQ6)
- Streptomyces griseus subsp. griseus (strain JCM 4626 / CBS 651.72 / NBRC 13350 / KCC S-0626 / ISP 5235): pnp (B1VXZ6)
- Stutzerimonas stutzeri (strain A1501) (Pseudomonas stutzeri): pnp (A4VPN6)
- Sulfurihydrogenibium azorense (strain DSM 15241 / OCM 825 / Az-Fu1): pnp (C1DTW6)
- Sulfurihydrogenibium sp. (strain YO3AOP1): pnp (B2V900)
- Sulfurimonas denitrificans (strain ATCC 33889 / DSM 1251) (Thiomicrospira denitrificans (strain ATCC 33889 / DSM 1251)): pnp (Q30TH2)
- Sulfurovum sp. (strain NBC37-1): pnp (A6QBH4)
- Symbiobacterium thermophilum (strain DSM 24528 / JCM 14929 / IAM 14863 / T): pnp (Q67P77)
- Synechococcus elongatus (strain ATCC 33912 / PCC 7942 / FACHB-805) (Anacystis nidulans R2): pnp (Q31KE9)
- Synechococcus sp. (strain ATCC 27144 / PCC 6301 / SAUG 1402/1) (Anacystis nidulans): pnp (Q5N1G4)
- Synechococcus sp. (strain CC9311): pnp (Q0I8D2)
- Synechococcus sp. (strain CC9605): pnp (Q3AM38)
- Synechococcus sp. (strain CC9902): pnp (Q3AV44)
- Synechococcus sp. (strain JA-2-3B'a(2-13)) (Cyanobacteria bacterium Yellowstone B-Prime): pnp (Q2JLJ5)
- Synechococcus sp. (strain JA-3-3Ab) (Cyanobacteria bacterium Yellowstone A-Prime): pnp (Q2JQF4)
- Synechococcus sp. (strain RCC307): pnp (A5GRD7)
- Synechococcus sp. (strain WH7803): pnp (A5GN19)
- Synechocystis sp. (strain ATCC 27184 / PCC 6803 / Kazusa): pnp (P72659)
- Syntrophobacter fumaroxidans (strain DSM 10017 / MPOB): pnp (A0LHM4)
- Syntrophomonas wolfei subsp. wolfei (strain DSM 2245B / Goettingen): pnp (Q0AYI2)
- Syntrophotalea carbinolica (strain DSM 2380 / NBRC 103641 / GraBd1) (Pelobacter carbinolicus): pnp (Q3A4A1)
- Syntrophus aciditrophicus (strain SB): pnp (Q2LWT4)
- Teredinibacter turnerae (strain ATCC 39867 / T7901): pnp (C5BPV5)
- Thermoanaerobacter pseudethanolicus (strain ATCC 33223 / 39E) (Clostridium thermohydrosulfuricum): pnp (B0K9P4)
- Thermoanaerobacter sp. (strain X514): pnp (B0K1D0)
- Thermobifida fusca (strain YX): pnp (Q47RU5)
- Thermodesulfovibrio yellowstonii (strain ATCC 51303 / DSM 11347 / YP87): pnp (B5YHN2)
- Thermomicrobium roseum (strain ATCC 27502 / DSM 5159 / P-2): pnp (B9KYR9)
- Thermosipho africanus (strain TCF52B): pnp (B7IE23)
- Thermosipho melanesiensis (strain DSM 12029 / CIP 104789 / BI429): pnp (A6LNF5)
- Thermosynechococcus vestitus (strain NIES-2133 / IAM M-273 / BP-1): pnp (Q8DGW9)
- Thermotoga maritima (strain ATCC 43589 / DSM 3109 / JCM 10099 / NBRC 100826 / MSB8): pnp (Q9X166)
- Thermotoga neapolitana (strain ATCC 49049 / DSM 4359 / NBRC 107923 / NS-E): pnp (B9K8Y9)
- Thermotoga petrophila (strain ATCC BAA-488 / DSM 13995 / JCM 10881 / RKU-1): pnp (A5IMM8)
- Thermotoga sp. (strain RQ2): pnp (B1LBY0)
- Thermus thermophilus: pnp (Q9ZAE1)
- Thermus thermophilus (strain ATCC 27634 / DSM 579 / HB8): pnp (Q5SJ75)
- Thermus thermophilus (strain ATCC BAA-163 / DSM 7039 / HB27): pnp (Q72JJ8)
- Thioalkalivibrio sulfidiphilus (strain HL-EbGR7): pnp (B8GP06)
- Thiobacillus denitrificans (strain ATCC 25259 / T1): pnp (Q3SKX5)
- Tolumonas auensis (strain DSM 9187 / NBRC 110442 / TA 4): pnp (C4L8X0)
- Treponema denticola (strain ATCC 35405 / DSM 14222 / CIP 103919 / JCM 8153 / KCTC 15104): pnp (Q73NW1)
- Treponema pallidum (strain DSM 117211 / Nichols): pnp (O83856)
- Treponema pallidum subsp. pallidum (strain SS14): pnp (B2S4C3)
- Trichlorobacter lovleyi (strain ATCC BAA-1151 / DSM 17278 / SZ) (Geobacter lovleyi): pnp (B3EAF2)
- Trichodesmium erythraeum (strain IMS101): pnp (Q115K2)
- Trichormus variabilis (strain ATCC 29413 / PCC 7937) (Anabaena variabilis): pnp (Q3M7Z9)
- Tropheryma whipplei (strain TW08/27) (Whipple's bacillus): pnp (Q820Y9)
- Tropheryma whipplei (strain Twist) (Whipple's bacillus): pnp (Q83G94)
- Variovorax paradoxus (strain S110): pnp (C5CT24)
- Verminephrobacter eiseniae (strain EF01-2): pnp (A1WLP8)
- Vesicomyosocius okutanii subsp. Calyptogena okutanii (strain HA): pnp (A5CWW8)
- Vibrio atlanticus (strain LGP32) (Vibrio splendidus (strain Mel32)): pnp (B7VJH3)
- Vibrio campbellii (strain ATCC BAA-1116): pnp (A7MZI2)
- Vibrio cholerae serotype O1 (strain ATCC 39315 / El Tor Inaba N16961): pnp (Q9KU76)
- Vibrio cholerae serotype O1 (strain ATCC 39541 / Classical Ogawa 395 / O395): pnp (A5F913)
- Vibrio cholerae serotype O1 (strain M66-2): pnp (C3LSQ2)
- Vibrio parahaemolyticus serotype O3:K6 (strain RIMD 2210633): pnp (Q87M06)
- Vibrio vulnificus (strain CMCP6): pnp (Q8DBU9)
- Vibrio vulnificus (strain YJ016): pnp (Q7MI20)
- Wigglesworthia glossinidia brevipalpis: pnp (Q8D2Y0)
- Wolbachia pipientis subsp. Culex pipiens (strain wPip): pnp (B3CM21)
- Wolbachia pipientis wMel: pnp (Q73GN4)
- Wolbachia sp. subsp. Brugia malayi (strain TRS): pnp (Q5GTR3)
- Wolbachia sp. subsp. Drosophila simulans (strain wRi): pnp (C0R3T4)
- Wolinella succinogenes (strain ATCC 29543 / DSM 1740 / CCUG 13145 / JCM 31913 / LMG 7466 / NCTC 11488 / FDC 602W) (Vibrio succinogenes): pnp (Q7M9I4)
- Xanthobacter versatilis: pnp (A7IC03)
- Xanthomonas campestris pv. campestris (strain 8004): pnp (Q4UW98)
- Xanthomonas campestris pv. campestris (strain ATCC 33913 / DSM 3586 / NCPPB 528 / LMG 568 / P 25): pnp (Q8P7V1)
- Xanthomonas campestris pv. campestris (strain B100): pnp (B0RRB8)
- Xanthomonas citri pv. citri (strain 306): pnp (Q8PJ59)
- Xanthomonas euvesicatoria pv. vesicatoria (strain 85-10) (Xanthomonas campestris pv. vesicatoria): pnp (Q3BRP9)
- Xanthomonas oryzae pv. oryzae (strain KACC10331 / KXO85): pnp (Q5GXV3)
- Xanthomonas oryzae pv. oryzae (strain MAFF 311018): pnp (Q2P0X5)
- Xanthomonas oryzae pv. oryzae (strain PXO99A): pnp (B2SVJ9)
- Xylella fastidiosa (strain 9a5c): pnp (Q9PGQ9)
- Xylella fastidiosa (strain M12): pnp (B0U1R2)
- Xylella fastidiosa (strain M23): pnp (B2I730)
- Xylella fastidiosa (strain Temecula1 / ATCC 700964): pnp (Q87EV0)
- Yersinia enterocolitica: pnp (O34275)
- Yersinia enterocolitica serotype O:8 / biotype 1B (strain NCTC 13174 / 8081): pnp (A1JIX3)
- Yersinia pestis: pnp (Q0WBF9)
- Yersinia pestis (strain Pestoides F): pnp (A4TQU4)
- Yersinia pestis bv. Antiqua (strain Angola): pnp (A9R5A9)
- Yersinia pestis bv. Antiqua (strain Antiqua): pnp (Q1C3L8)
- Yersinia pestis bv. Antiqua (strain Nepal516): pnp (Q1CM51)
- Yersinia pseudotuberculosis serotype I (strain IP32953): pnp (Q66F56)
- Yersinia pseudotuberculosis serotype IB (strain PB1/+): pnp (B2K2Q9)
- Yersinia pseudotuberculosis serotype O:1b (strain IP 31758): pnp (A7FMR8)
- Yersinia pseudotuberculosis serotype O:3 (strain YPIII): pnp (B1JLX6)
- Zymomonas mobilis subsp. mobilis (strain ATCC 31821 / ZM4 / CP4): pnp (Q5NQ32)

This is EC 2.7.7.8, polyribonucleotide nucleotidyltransferase.
Other names: polynucleotide phosphorylase
Class: Transferases (EC 2.-.-.-) > Transferring phosphorus-containing groups (EC 2.7.-.-) > Nucleotidyltransferases (EC 2.7.7.-)
Comments:
- ADP, IDP, GDP, UDP and CDP can act as donors. (part 2 of 2)
